Ankrah2021 - Genome scale metabolic model of Drosophila gut microbe Acetobacter fabarum (BioModels MODEL2002040002): Purine metabolism (Adenosine deoxyribonucleotides de novo biosynthesis)
Organism: Acetobacter fabarum
3 reactions and 4 genes.

1. Deoxyguanylate kinase (dGMP:ATP), EC 2.7.4.8
   ATP + dGMP ⇌ ADP + dGDP  (cytoplasm)
   Genes: HK20_09940

2. Ribonucleoside-diphosphate reductase (ADP), EC 1.17.4.1
   ADP + Reduced thioredoxin → dADP + H2O + Oxidized thioredoxin  (cytoplasm)
   Genes: HK20_00740 or HK20_00735

3. Nucleoside-diphosphate kinase (ATP:dADP), EC 2.7.4.6
   ATP + dADP ⇌ ADP + dATP  (cytoplasm)
   Genes: HK20_12665